Complex: Ezrin-Irbit-Nherf1-NHE3 complex
Organism: Mus musculus
Source: CORUM 5.0

Subunits:
- Ahcyl1
- Ezr
- Nherf1
- Slc9a3